SCO2: pathway-derived functional interactions
Reactome functional interaction network. Organism: Homo sapiens.

SCO2 acts on [catalysis, same complex] COA3.
SCO2 acts on [catalysis] CMC1, COA1, COX14, COX17, COX20, COX4I1, COX4I2, COX5A, COX6C, COX7B, COX7C, COX8A, COX8C, MT-CO1, MT-CO2, SMIM20, SURF1, TIMM21, TMEM177.
SCO2 is functionally linked, without direction, to [same complex] COA5, COQ10A, COQ10B, COX11, COX15, COX16, COX19, SCO1.